MNXR196023: 2-maleylacetate:NAD+ oxidoreductase

Reaction: NADH + 2-bromomaleylacetate = maleylacetate + bromide + NAD(+)
Mass and charge balanced.
Compounds:
- NADH (MNXM10; chebi:57945), C21H27N7O14P2, charge -2, SMILES NC(=O)C1=CN([C@@H]2O[C@H](COP(=O)([O-])OP(=O)([O-])OC[C@H]3O[C@@H](N4C=NC5=C4N=CN=C5N)[C@H](O)[C@@H]3O)[C@@H](O)[C@H]2O)C=CC1
- 2-bromomaleylacetate (MNXM6695; chebi:19480), C6H3BrO5, charge -2, SMILES O=C([O-])CC(=O)/C=C(/Br)C(=O)[O-]
- maleylacetate (MNXM1363849; chebi:16468), C6H4O5, charge -2, SMILES O=C([O-])/C=C\C(=O)CC(=O)[O-]
- bromide (MNXM740736; chebi:15858), Br, charge -1, SMILES [Br-]
- NAD(+) (MNXM8; chebi:57540), C21H26N7O14P2, charge -1, SMILES NC(=O)C1=CC=C[N+]([C@@H]2O[C@H](COP(=O)([O-])OP(=O)([O-])OC[C@H]3O[C@@H](N4C=NC5=C4N=CN=C5N)[C@H](O)[C@@H]3O)[C@@H](O)[C@H]2O)=C1
EC numbers: 1.3.1.32 (maleylacetate reductase)

The same reaction in each source database:
- KEGG R07781 (2-maleylacetate:NAD+ oxidoreductase): 2-Bromomaleylacetate + NADH + H+ <=> 2-Maleylacetate + NAD+ + Bromide
